Curated chemical-gene interactions, Comparative Toxicogenomics Database
Organism: Mesocricetus auratus

Interactions in context:
- the compound results in decreased activity of and results in increased alkylation of NAT1 protein (PMID 15106881)
- the compound results in decreased activity of and results in increased alkylation of NAT2 protein (PMID 15106881)

Compound: bromoacetanilide (MeSH C056005)
